SCO2
Organism: Homo sapiens
Identifier: O43819
Protein name: Cytochrome c oxidase assembly factor SCO2

Regulation collected from pathway and interaction resources:
- MAP3K3 (Mitogen-activated protein kinase kinase kinase 3) acts on SCO2 [PhosphoPoint, SPIKE; PMID 14743216, 17145710]
- MYC (Myc proto-oncogene protein) activates SCO2 [SPIKE; PMID 17093053]
- TP53 (Cellular tumor antigen p53) acts on SCO2 [ACSN, KEGG; PMID 16728594]
- TP53 (Cellular tumor antigen p53) induces transcription of SCO2 [GEREDB, SIGNOR; PMID 16843260, 20729871, 27692180]

Intercellular roles and location: intracellular, transmembrane
SignaLink pathways: Receptor tyrosine kinase